Impact of intracellular innate immune receptors on immunometabolism
Impact of intracellular innate immune receptors on immunometabolism. Wei-Chun Chou, et al. Cell Mol Immunol. 2022 Mar;19(3):337-351. PMC8891342, F3

Overview of intracellular innate immune receptors in T cell metabolic reprogramming. A HIV-1 infection increases the expression of NLRX1, which directly associates with FASTKD5 to promote OXPHOS and viral replication. B NLRC3 in T cells acts as an intrinsic attenuator that regulates T cell signaling pathways and metabolic progress to restrict autoimmune and virus-specific CD4+ T cell responses. C AIM2 facilitates the interaction between RACK1 and PP2A phosphatase, causing the dephosphorylation of AKT to restrain the activity of the mTOR pathway, thereby promoting Foxp3 expression and Treg cell stability

Possible Homo sapiens genes, matched automatically to the figure's text: NLRX1, MTOR, CD28, NLRC3, TRAF6, IFNG, TNF, AIM2, RACK1, FOXO1, FOXP3
